MTOR and eIF Signaling in Benign Endometrial Diseases
The Role of mTOR and eIF Signaling in Benign Endometrial Diseases. Tatiana S. Driva, et al. Int J Mol Sci. 2022 Apr;23(7):3416. PMC8998789, F2

mTOR signaling in PCOS-induced endometrial hyperplasia Glucose metabolism in the uterus is of essential importance for normal endometrial function. Hyperinsulinemia and insulin resistance are major disorders involved in the pathogenesis of PCOS and are believed to contribute to the development of EH in women with this condition. (1) Normally, S6K1 phosphorylates IRS1, thereby preventing the association of IRS1 with the insulin receptor. This negative feedback mechanism desensitizes and protects the cell from further insulin stimulation. When mTORC1 is chronically activated, for example, due to excessive glucose consumption, the sustained downstream stimulation of S6K1 increases IRS1 phosphorylation. This decreases its responsiveness to insulin, thus rendering the cell insulin resistant []. (2) mTORC2 influences insulin sensitivity by impairing IRS1 and AKT function. (3) GLUT-4 expression and translocation to the plasma membrane are enhanced by AMPK and AKT, respectively [,]. (4) High androgen levels in PCOS restrain apoptosis and increase the proliferative potential of endometrial cells by stimulating mTOR signaling via AMPK inactivation. (5) Metformin restrains EH by suppressing the mTOR pathway through AMPK stimulation. It has also been shown that metformin increases GLUT-4 and decreases AR levels in the endometrium, probably via the mTOR pathway []. IGF, insulin-like growth factor; IRS1, insulin receptor substrate 1; PI3K, phosphatidylinositol-3-kinase; AKT, protein kinase B; mTORC2, mammalian target of rapamycin complex 2; mTORC1, mammalian target of rapamycin complex 1; S6K1, p70S6 kinase 1; AMPK, adenosine monophosphate (AMP)-activated protein kinase; GLUT-4, glucose transporter type 4; GSV, GLUT-4 storage vesicle; AR, androgen receptor3. Graphic created with BioRender.com.

Candidate Mus musculus genes, from OCR of the figure and alias matching: Irs1, di, Ar
